# Trichodiene <=> Nivalenol
KEGG reaction R03740

[Equation]
Trichodiene <=> Nivalenol

[Compounds]
  Trichodiene (C01860, C15H24)
  Nivalenol (C06080, C15H20O7)

[Pathways]
  Sesquiterpenoid and triterpenoid biosynthesis (map00909)

[Comment]
  multi-step reaction
  incomplete reaction
